# Cpt2, carnitine palmitoyltransferase 2 (Rattus norvegicus)

Lipid-related gene in the LIPID MAPS Proteome Database (LMP012508). Gene ID 25413. UniProt P18886.

Synonyms: CPTII;
Map Location: 5q35
EC Number: 2.3.1.21
Summary: inner mitochondrial membrane protein that converts acylcarnitine to acyl-CoA [RGD, Feb 2006]
Catalytic Activity: Palmitoyl-CoA + L-carnitine = CoA + L- palmitoylcarnitine.
Similarity: Belongs to the carnitine/choline acetyltransferase family
Subcellular Location: Mitochondrion inner membrane ; Peripheral membrane protein ; Matrix side .
KEGG pathways: Fatty acid degradation; Fatty acid metabolism; PPAR signaling pathway
BioCyc pathways: mitochondrial L-carnitine shuttle
GO function: carnitine O-palmitoyltransferase activity (IDA)
GO process: fatty acid beta-oxidation (TAS); long-chain fatty acid transport (TAS)
GO component: mitochondrial inner membrane (IEA); mitochondrion (IDA)
Domains: Acyltransferase ChoActase/COT/CPT